Organism: Homo sapiens
Source: CollecTRI
Content: signed transcription factor to target gene interactions collected from curated and text-mined resources

Activated targets (1):
- MYC (MYC proto-oncogene, bHLH transcription factor): DoRothEA-A, GOA, HTRI; PMID 19033359, 8392752

Transcription factor: NME2 (NME/NM23 nucleoside diphosphate kinase 2)
